# Starch(n+1) + H2O <=> alpha-D-Glucose + Starch(n)
KEGG reaction R06199

Equation
Starch(n+1) + H2O <=> alpha-D-Glucose + Starch(n)

Compounds
  H2O (C00001, H2O)
  alpha-D-Glucose (C00267, C6H12O6)

Enzymes
  oligo-1,6-glucosidase (EC 3.2.1.10)
  glucan 1,4-alpha-glucosidase (EC 3.2.1.3)

Orthologs
  glucoamylase (SGA1, K01178): budding yeast SGA1
  oligo-1,6-glucosidase (IMA, malL, K01182): budding yeast MAL32, IMA1, MAL12, IMA3, IMA5, IMA4, IMA2
  sucrase-isomaltase (SI, K01203): human SI
  maltase-glucoamylase (MGAM, K12047): human MGAM, MGAM2

Comment
  Same as: R01790 R01791
